Caption: Under normal conditions, rhizobia activated by root flavonoids release NFs to stimulate the symbiotic signaling pathway. The downstream factor GmLBD16a regulated by GmNINs is required for the expression of the symbiotic gene GmEXP17c by directly binding to its promoter, thereby promoting the production of nodules. Under salt stress conditions, key transcriptional factors such as GmABI5a and GmABI5b in the ABA classic signaling pathway directly activate the expression of GmERF13s. The upregulated GmERF13s subsequently interact with GmLBD16a, thereby reducing its binding ability to the downstream gene GmEXP17c’s promoter and causing a significant reduction in the number of nodules
Paper: GmERF13 mediates salt inhibition of nodulation through interacting with GmLBD16a in soybean. Xinfang Zhu, et al. Nat Commun. 2025;16(NA). PMC11704284, F10
Pathway figure: GmERF13-mediated salt stress inhibition of nodulation
